Subunit: CEBPE
Organism: Homo sapiens

Complexes listed under this subunit:
bZIP transcription factor complex, ATF5-CEBPE: CEBPE, ATF5 [ComplexPortal; PMID 14755292, 23661758, 28186491]
bZIP transcription factor complex, CEBPE-CEBPE: CEBPE x2 [ComplexPortal; PMID 28322138, 14755292, 23661758, 28186491]